Curated model of A. baumannii AB5075 (BioModels MODEL2406250009): Glutathione metabolism
Organism: Acinetobacter baumannii AB5075
11 reactions and 13 genes.
The model assigns no subsystems; reactions are grouped by the KEGG pathway of their KEGG reaction, so a group may be only a fragment of its pathway.

- Cys-Gly + H2O -> L-Cysteine + Glycine in the cytosol. Alanyl aminopeptidase (cys-gly) (EC 3.4.13.18, 3.4.11.1, 3.4.11.2, 3.4.11.23, 3.4.13.-), encoded by ABUW_2202 or ABUW_1368 or ABUW_1203 or ABUW_1630 or ABUW_3646.
- ATP + L-Cysteine + L-Glutamate -> ADP + Gamma-L-Glutamyl-L-cysteine + H+ + Phosphate in the cytosol. Gamma-glutamylcysteine synthetase (EC 6.3.2.2), encoded by ABUW_0114.
- ATP + Gamma-L-Glutamyl-L-cysteine + Glycine -> ADP + Reduced glutathione + H+ + Phosphate in the cytosol. Glutathione synthetase (EC 6.3.2.3), encoded by ABUW_0145.
- ATP + Reduced glutathione + Spermidine -> ADP + Glutathionylspermidine + H+ + Phosphate in the cytosol. Glutathionylspermidine synthetase (EC 6.3.1.8, 6.3.1.9), encoded by ABUW_3893.
- Glutathionylspermidine + H2O -> Reduced glutathione + Spermidine in the cytosol. Glutathionylspermidine amidase (EC 3.5.1.-, 3.5.1.78), encoded by ABUW_3893.
- Oxidized glutathione + H+ + NADPH <-> 2 Reduced glutathione + NADP+ in the cytosol. Glutathione oxidoreductase (EC 1.8.1.7), no gene assigned.
- 2 Reduced glutathione + Hydrogen peroxide -> Oxidized glutathione + 2 H2O in the cytosol. Glutathione peridoxase (EC 1.11.1.9), encoded by ABUW_2355 or ABUW_3729.
- Reduced glutathione + H2O -> Cys-Gly + L-Glutamate in the periplasm. Glutathione hydralase (periplasmic) (EC 3.4.19.-, 3.4.19.13), no gene assigned.
- Isocitrate + NADP+ <-> 2-Oxoglutarate + CO2 + NADPH in the cytosol. Isocitrate dehydrogenase (NADP) (EC 1.1.1.42), encoded by ABUW_1072 or ABUW_1074.
- NADPH + 6-Phospho-2-dehydro-D-gluconate <-> 6-Phospho-D-gluconate + 2 H+ + NADP+ in the cytosol. Phosphogluconate 2 dehydrogenase (EC 1.1.1.43), encoded by ABUW_1449.
- S-Adenosylmethioninamine + Putrescine -> 5-Methylthioadenosine + H+ + Spermidine in the cytosol. Spermidine synthase (EC 2.5.1.16), no gene assigned.

Genes: ABUW_2202, ABUW_1368, ABUW_1203, ABUW_1630, ABUW_3646, ABUW_0114, ABUW_3893, ABUW_2355, ABUW_3729, ABUW_0145, ABUW_1072, ABUW_1074, ABUW_1449